MNXR150947: ATP:ATP adenylyltransferase (2'-5' linkages-forming)

Reaction: 2 diphosphate + 5'-triphosphoadenylyl-(2'->5')-adenylyl-(2'->5')-adenosine = 3 ATP
Mass and charge balanced.
Compounds:
- diphosphate (MNXM11; chebi:33019), HO7P2, charge -3, SMILES [H]OP(=O)([O-])OP(=O)([O-])[O-]
- 5'-triphosphoadenylyl-(2'->5')-adenylyl-(2'->5')-adenosine (MNXM741710; chebi:67143), C30H34N15O25P5, charge -6, SMILES NC1=NC=NC2=C1N=CN2[C@@H]1O[C@H](COP(=O)([O-])O[C@@H]2[C@H](O)[C@@H](COP(=O)([O-])O[C@@H]3[C@H](O)[C@@H](COP(=O)([O-])OP(=O)([O-])OP(=O)([O-])[O-])O[C@H]3N3C=NC4=C3N=CN=C4N)O[C@H]2N2C=NC3=C2N=CN=C3N)[C@@H](O)[C@H]1O
- ATP (MNXM3; chebi:30616), C10H12N5O13P3, charge -4, SMILES NC1=NC=NC2=C1N=CN2[C@@H]1O[C@H](COP(=O)([O-])OP(=O)([O-])OP(=O)([O-])[O-])[C@@H](O)[C@H]1O
EC numbers: 2.7.7.84 (2'-5' oligoadenylate synthase)

The same reaction in each source database:
- KEGG R10909 (ATP:ATP adenylyltransferase (2'-5' linkages-forming)): 3 ATP <=> pppA2'p5'A2'p5'A + 2 Diphosphate
- MetaCyc RXN-13648: 3 ATP => pppA2'p5'A2'p5'A + 2 diphosphate
- Rhea 34407: 3 ATP = 5'-triphosphoadenylyl-(2'->5')-adenylyl-(2'->5')-adenosine + 2 diphosphate
- ModelSEED rxn45546: 3 ATP = 2 PPi + 2 H+ + adenosine triphosphate adenosine monophosphate adenosine monophosphate
